Organism: Cyanothece sp. (strain PCC 7425 / ATCC 29141)

Member: Queuine tRNA-ribosyltransferase, gene tgt (Cyan7425_0919), UniProt B8HX02, EC 2.4.2.29
  7-aminomethyl-7-carbaguanine + guanosine(34) in tRNA = 7-aminomethyl-7-carbaguanosine(34) in tRNA + guanine [RHEA:24104]
  Cofactors: Zn(2+)
  Function: Catalyzes the base-exchange of a guanine (G) residue with the queuine precursor 7-aminomethyl-7-deazaguanine (PreQ1) at position 34 (anticodon wobble position) in tRNAs with GU(N) anticodons (tRNA-Asp, -Asn, -His and -Tyr). Catalysis occurs through a double-displacement mechanism. The nucleophile active site attacks the C1' of nucleotide 34 to detach the guanine base from the RNA, forming a covalent enzyme-RNA intermediate. The proton acceptor active site deprotonates the incoming PreQ1, allowing a nucleophilic attack on the C1' of the ribose to form the product. After dissociation, two additional enzymatic reactions on the tRNA convert PreQ1 to queuine (Q), resulting in the hypermodified nucleoside queuosine (7-(((4,5-cis-dihydroxy-2-cyclopenten-1-yl)amino)methyl)-7-deazaguanosine).
  Evidence for the pathway: by sequence model

Pathway: tRNA-queuosine biosynthesis (trna modification) in Cyanothece sp. (strain PCC 7425 / ATCC 29141).
